Phloretate (cpd01202) in ModelSEED biochemistry

formula C9H9O3, charge -1, mass 165.0; SMILES O=C([O-])CCc1ccc(O)cc1; InChIKey NMHMNPHRMNGLLB-UHFFFAOYSA-M

Synonyms: 3-(4-Hydroxyphenyl)propionic acid; 3-(4-hydroxyphenyl)propanate; 3-(4-hydroxyphenyl)propanoate; 3-(4-hydroxyphenyl)propaonate; 3-(4-hydroxyphenyl)propionate; 3-(p-hydroxyphenyl)propaonate; 3-(p-hydroxyphenyl)propionate; Phloretic acid

KEGG C01744; MetaCyc PHLORETATE; ChEBI 16331

Formed in:
- H2O + Phloretin => H+ + Phloretate + Phloroglucinol (rxn02077, EC 3.7.1.4)
Consumed in:
- Phloretate + ETF-Oxidized <=> 4-Coumarate + ETF-Reduced (rxn46031)
- H+ + Phloretate + oxidized [electron-transfer flavoprotein] <=> 4-Coumarate + Reduced electron-transferring flavoprotein (rxn54774)